D-glucono-1,5-lactone (Homo sapiens): relations recorded in HumanCyc
These relations were computed from reaction records, so a cited paper may support only one of the underlying steps.

D-glucono-1,5-lactone is produced from D-glucopyranose.
D-glucono-1,5-lactone is used to produce D-gluconate.